Organism: Brucella ovis (strain ATCC 25840 / 63/290 / NCTC 10512)

Sub-pathway: D-glyceraldehyde 3-phosphate and glycerone phosphate from D-glucose
Step 2 of 4: Glucose-6-phosphate isomerase, gene pgi (BOV_0299), UniProt A5VNM7, EC 5.3.1.9
  alpha-D-glucose 6-phosphate = beta-D-fructose 6-phosphate [RHEA:11816]
  Location: Cytoplasm
  Evidence for the pathway: by sequence model

Sub-pathway: pyruvate from D-glyceraldehyde 3-phosphate
Step 3 of 5: 2,3-bisphosphoglycerate-dependent phosphoglycerate mutase, gene gpmA (BOV_A0990), UniProt A5VVV5, EC 5.4.2.11
  (2R)-2-phosphoglycerate = (2R)-3-phosphoglycerate [RHEA:15901]
  Evidence for the pathway: by sequence model
Step 4 of 5: Enolase, gene eno (BOV_1092), UniProt A5VQQ7, EC 4.2.1.11
  (2R)-2-phosphoglycerate = phosphoenolpyruvate + H2O [RHEA:10164]
  Cofactors: Mg(2+)
  Location: Cytoplasm. Secreted. Cell surface
  Function: Catalyzes the reversible conversion of 2-phosphoglycerate (2-PG) into phosphoenolpyruvate (PEP). It is essential for the degradation of carbohydrates via glycolysis.
  Evidence for the pathway: by sequence model

Pathway: glycolysis (carbohydrate degradation) in Brucella ovis (strain ATCC 25840 / 63/290 / NCTC 10512).
